MNXR204406: reaction in the MetaNetX namespace

Reaction: 11-dehydrothromboxane B2 (MNXM1560309) [side 1] + H(+) (MNXM1) [side 2] + ADP (MNXM40333) [side 2] + phosphate (MNXM9) [side 2] = 11-dehydrothromboxane B2 (MNXM1560309) [side 2] + ATP (MNXM3) [side 2] + H2O (WATER) [side 2]
Mass and charge balanced. Transport between compartments.

The same reaction in each source database:
- VMH CE1447te: Water [cytosol] + ATP [cytosol] + 11-dehydrothromboxane B2 [cytosol] => h [cytosol] + ADP [cytosol] + hydrogenphosphate [cytosol] + 11-dehydrothromboxane B2 [extracellular]
